Type: protein
Organism: Homo sapiens

Targets:
1. [this protein] up-regulates FZD3 by binding. PMID 15578921
2. [this protein] up-regulates LRP6 by binding. PMID 15578921

Regulator: WNT8B
Identifier: Q93098
Protein name: Protein Wnt-8b